Lipoprotein biosynthesis (diacylglyceryl transfer) in Leptospira interrogans serogroup Icterohaemorrhagiae serovar Lai (strain 56601)

Class: Protein modification

Member: Phosphatidylglycerol--prolipoprotein diacylglyceryl transferase, gene lgt (LA_3004), UniProt Q8F1X4, EC 2.5.1.145
  L-cysteinyl-[prolipoprotein] + a 1,2-diacyl-sn-glycero-3-phospho-(1'-sn-glycerol) = an S-1,2-diacyl-sn-glyceryl-L-cysteinyl-[prolipoprotein] + sn-glycerol 1-phosphate + H(+) [RHEA:56712]
  Location: Cell inner membrane; Multi-pass membrane protein
  Function: Catalyzes the transfer of the diacylglyceryl group from phosphatidylglycerol to the sulfhydryl group of the N-terminal cysteine of a prolipoprotein, the first step in the formation of mature lipoproteins.
  Evidence for the pathway: by sequence model
